Organism: Mus musculus
Specific function: Growth factor of the TGF-beta superfamily that plays important role in various biological processes, including spermatogenesis, osteogenesis, steroidogenesis as well as regulation of energy balance (PubMed:9463357, PubMed:12925636, PubMed:28465413). Initiates the canonical BMP signaling cascade by associating with type I receptor BMPR1A and type II receptor BMPR2. Once all three components are bound together in a complex at the cell surface, BMPR2 phosphorylates and activates BMPR1A (By similarity). In turn, BMPR1A propagates signal by phosphorylating SMAD1/5/8 that travel to the nucleus and act as activators and repressors of transcription of target genes. In addition, activates the SMAD2/3 pathway (PubMed:28465413).
Domains: TGF_beta (PF00019), TGFb_propeptide (PF00688)

## Pathways
Cytokine-cytokine receptor interaction (map04060); Hippo signaling pathway (map04390); TGF-beta signaling pathway (map04350); Thermogenesis (map04714)

## Associated metabolites
TGF-beta

## Gene Ontology
Biological process: spermatogenesis; cartilage development; osteoblast differentiation; transforming growth factor beta receptor signaling pathway; negative regulation of insulin secretion; germ cell development; BMP signaling pathway; energy homeostasis; SMAD protein signal transduction; positive regulation of pathway-restricted SMAD protein phosphorylation; diet induced thermogenesis
Cellular component: extracellular space
Molecular function: growth factor activity; cytokine activity; BMP receptor binding

## References
PMID 15489334, PMID 1460021, PMID 19468303, PMID 8843393, PMID 9463357, PMID 12925636, PMID 28465413

Protein: Bone morphogenetic protein 8A (gene BMP8A, UniProt P34821, HMDBP14542); also called BMP-8A, Osteogenic protein 2, OP-2